MNXR112982: glutathione amide:hydrogen-peroxide oxidoreductase

Reaction: 2 glutathione amide + H2O2 = glutathione amide disulfide + 2 H2O
Mass and charge balanced.
Compounds:
- glutathione amide (MNXM2376; chebi:59895), C10H18N4O5S, charge 0, SMILES NC(=O)CNC(=O)[C@H](CS)NC(=O)CC[C@H]([NH3+])C(=O)[O-]
- H2O2 (MNXM732620; chebi:16240), H2O2, charge 0, SMILES [H]OO[H]
- glutathione amide disulfide (MNXM2526; chebi:59896), C20H34N8O10S2, charge 0, SMILES NC(=O)CNC(=O)[C@H](CSSC[C@H](NC(=O)CC[C@H]([NH3+])C(=O)[O-])C(=O)NCC(N)=O)NC(=O)CC[C@H]([NH3+])C(=O)[O-]
- H2O (WATER; mnx:WATER), H2O, charge 0, SMILES [H]O[H]
EC numbers: 1.11.1.17 (glutathione amide-dependent peroxidase)

The same reaction in each source database:
- KEGG R09563 (glutathione amide:hydrogen-peroxide oxidoreductase): 2 Glutathione amide + Hydrogen peroxide <=> Glutathione amide disulfide + 2 H2O
- MetaCyc RXN-6701: 2 glutathione amide + hydrogen peroxide => glutathione amide disulfide + 2 H2O
- Rhea 27437: 2 glutathione amide + H2O2 = glutathione amide disulfide + 2 H2O
- ModelSEED rxn16407 (glutathione amide:hydrogen-peroxide oxidoreductase; R09563; glutathione amide-dependent peroxidase): H2O2 + 2 Glutathione amide = 2 H2O + Glutathione amide disulfide
